Organism: Homo sapiens
Source: TRRUST v2
Content: regulatory links found by sentence-based text mining and checked by hand

Targets, direction not stated (1):
- TBP (TATA-box binding protein): PMID 15509807

Transcription factor: DRAP1 (DR1 associated protein 1)
